MNXR187649: cysteine-S-conjugate beta-lyase

Reaction: pyruvate + NH4(+) + 3-sulfanyl-1-pentanol = 3-sulfanylpentan-1-ol-L-cysteine + H2O
Mass and charge balanced.
Compounds:
- pyruvate (MNXM23; chebi:15361), C3H3O3, charge -1, SMILES CC(=O)C(=O)[O-]
- NH4(+) (MNXM729302; chebi:28938), H4N, charge 1, SMILES [H][N+]([H])([H])[H]
- 3-sulfanyl-1-pentanol (MNXM818945; chebi:156144), C5H12OS, charge 0, SMILES CCC(S)CCO
- 3-sulfanylpentan-1-ol-L-cysteine (MNXM818948; chebi:156143), C8H17NO3S, charge 0, SMILES CCC(CCO)SC[C@H]([NH3+])C(=O)[O-]
- H2O (WATER; mnx:WATER), H2O, charge 0, SMILES [H]O[H]
EC numbers: 4.4.1.13 (cysteine-S-conjugate beta-lyase)

The same reaction in each source database:
- MetaCyc RXN-19554: S-(5-hydroxypentan-3-yl)-L-cysteine + H2O => 3-sulfanylpentan-1-ol + pyruvate + ammonium
- Rhea 64752: 3-sulfanylpentan-1-ol-L-cysteine + H2O = 3-sulfanyl-1-pentanol + pyruvate + NH4(+)
- ModelSEED rxn47807: H2O + 3-sulfanylpentan-1-ol-[Cys] conjugate = NH3 + Pyruvate + 3-sulfanylpentan-1-ol
